Organism: Homo sapiens
Source: DisGeNet, disease

Members (44):
ADCY5, ADRA2A, ADRA2C, ADRB2, AGT, AKT1, ALB, ANGPT1, ATM, ATP6AP2, CCND2, CHRNA1, COL1A1, COL1A2, COL3A1, CSF3, CYP19A1, DCN, FECH, GPX4, HMOX1, IL1B, IL1RN, IL4, KLK1, LEPR, MAP2K7, NPR1, PDGFB, PDGFD, PIK3CG, PTGS2, REN, SIRT1, SLC27A2, SOD2, SPHK1, STAT3, TAC1, TGFB1, THBS1, THG1L, TLR4, TNF

Category: Cirrhosis